Curated chemical-gene interactions, Comparative Toxicogenomics Database
Organism: Oncorhynchus mykiss

Effects on cell and tissue processes:
- [the compound results in decreased positive regulation of NAD(P)H oxidase activity] which results in decreased cytochrome c metabolic process, in Microsomes, Liver (PMID 28802653)
- the compound results in decreased glutathione derivative biosynthetic process, in Microsomes, Liver (PMID 28802653)
- [the compound results in decreased glutathione derivative biosynthetic process] which results in decreased glutathionylation of Dinitrochlorobenzene, in Microsomes, Liver (PMID 28802653)
- the compound affects glutathione metabolic process, in Microsomes, Liver (PMID 28802653)
- [the compound affects glutathione metabolic process] which results in decreased abundance of Glutathione, in Microsomes, Liver (PMID 28802653)
- the compound results in decreased positive regulation of NAD(P)H oxidase activity, in Microsomes, Liver (PMID 28802653)
- the compound results in decreased xenobiotic glucuronidation, in Microsomes, Liver (PMID 28802653)
- [the compound results in decreased xenobiotic glucuronidation] which results in decreased glucuronidation of 1-naphthol, in Microsomes, Liver (PMID 28802653)

Compound: malachite green (MeSH C005095)
